1-O-(alk-1-enyl)-2-acyl-glycero-3-phospho-L-serine
==================================================

SwissLipids class SLM:000001166.
Abbreviation: PS(O-)
Synonyms: Phosphatidylserine (P-)
Parent class: Monoalkylmonoacylglycero-3-phospho-L-serine
Formula: C9H13NO9PR2
SMILES: [NH3+][C@@H](COP([O-])(=O)OCC(COC=C[*])OC([*])=O)C([O-])=O
ChEBI: CHEBI:78882
Subclasses: 1-O-(1Z-alkenyl)-2-acyl-sn-glycero-3-phospho-L-serine
Lipid structures in the class: 1024